[125I]U-II (human)
Type: peptide

Targets:
UT receptor [Uts2r] (agonist, full agonist; pKd 9.2; mouse; PMID 11976263)
UT receptor [Uts2r] (agonist, full agonist; pKd 9.2; rat; PMID 10499587)
UT receptor [UTS2R] (agonist, full agonist; pKd 9.4-9.6; human; PMID 10499587, 11015293, 17125276)